Fatty acid beta-oxidation in Vibrio parahaemolyticus serotype O3:K6 (strain RIMD 2210633)

Class: Lipid metabolism

Member: 3-ketoacyl-CoA thiolase, gene fadA (VP0029), UniProt Q87TP0, EC 2.3.1.16
  an acyl-CoA + acetyl-CoA = a 3-oxoacyl-CoA + CoA [RHEA:21564]
  Location: Cytoplasm
  Function: Catalyzes the final step of fatty acid oxidation in which acetyl-CoA is released and the CoA ester of a fatty acid two carbons shorter is formed.
  Evidence for the pathway: by sequence model
Member: Fatty acid oxidation complex subunit alpha, gene fadB (VP0030), UniProt Q87TN9, EC 4.2.1.17, 5.1.2.3, 5.3.3.8, 1.1.1.35
  a (3S)-3-hydroxyacyl-CoA + NAD(+) = a 3-oxoacyl-CoA + NADH + H(+) [RHEA:22432]
  a (3S)-3-hydroxyacyl-CoA = a (2E)-enoyl-CoA + H2O [RHEA:16105]
  a 4-saturated-(3S)-3-hydroxyacyl-CoA = a (3E)-enoyl-CoA + H2O [RHEA:20724]
  (3S)-3-hydroxybutanoyl-CoA = (3R)-3-hydroxybutanoyl-CoA [RHEA:21760]
  a (3Z)-enoyl-CoA = a 4-saturated (2E)-enoyl-CoA [RHEA:45900]
  a (3E)-enoyl-CoA = a 4-saturated (2E)-enoyl-CoA [RHEA:45228]
  Evidence for the pathway: by sequence model
Member: 3-ketoacyl-CoA thiolase, gene fadI (VP2209), UniProt Q87MM2, EC 2.3.1.16
  an acyl-CoA + acetyl-CoA = a 3-oxoacyl-CoA + CoA [RHEA:21564]
  Location: Cytoplasm
  Evidence for the pathway: by sequence model
Member: Fatty acid oxidation complex subunit alpha, gene fadJ (VP2208), UniProt Q87MM3, EC 4.2.1.17, 5.1.2.3, 1.1.1.35
  a (3S)-3-hydroxyacyl-CoA = a (2E)-enoyl-CoA + H2O [RHEA:16105]
  a 4-saturated-(3S)-3-hydroxyacyl-CoA = a (3E)-enoyl-CoA + H2O [RHEA:20724]
  a (3S)-3-hydroxyacyl-CoA + NAD(+) = a 3-oxoacyl-CoA + NADH + H(+) [RHEA:22432]
  (3S)-3-hydroxybutanoyl-CoA = (3R)-3-hydroxybutanoyl-CoA [RHEA:21760]
  Location: Cytoplasm
  Evidence for the pathway: by sequence model
